MS4A15 (Homo sapiens): relations recorded in Comparative Toxicogenomics Database

MS4A15 is affected by Aflatoxin B2 alpha [PMID 30157460]; aflatoxin B1 [PMID 27153756]; aldehyde [PMID 25014914]; benzo[a]pyrene [PMID 27901495, 30157460]; benzo[e]pyrene [PMID 30157460]; butanal [PMID 26079696]; methapyrilene [PMID 30157460]; pentanal [PMID 26079696]; propanal [PMID 26079696].